Ligands:
Approved drug: concizumab (antibody, binding; pKd 10.6; human; PMID 22563084)
Approved drug: marstacimab (antibody, binding; human; PMID 29571739)

Target: tissue factor pathway inhibitor